Genomic Instability and Cancer Risk Associated with Erroneous DNA Repair
Genomic Instability and Cancer Risk Associated with Erroneous DNA Repair. Ken-ichi Yoshioka, et al. Int J Mol Sci. 2021 Nov;22(22):12254. PMC8625880, F3

The NER pathway. (i) DNA damage can be recognized by XPC/HR23B/CETN2 and/or DDB1/2, which detect helix distortions caused by lesions during GG-NER, or indirectly upon RNA pol II stalling at a DNA lesion during TC-NER. Stalled RNA pol II tightly binds CSB complexed with CSA and UVSSA/USP7. After damage recognition, the TFIIH complex, which includes the helicases XPD and XPB as subunits, is recruited to the site of damage, and TFIIH further recruits XPA and verifies the existence of the damage. RPA binds to ssDNA, and endonuclease XPG is recruited to the complex by TFIIH, forming the TFIIH-XPA-RPA-XPG pre-incision complex. (ii) The endonuclease XPF-ERCC1 complex recruited by XPA incises 5′ to the lesion. Subsequent incision by XPG occurs, releasing the oligonucleotide containing the damage. (iii) The gap is filled and ligated. Green line: newly synthesized DNA.

Automatic matches of the figure's words to Homo sapiens gene names (unchecked): DDB1, DDB2, XPC, CETN2, ERCC1, PCNA, XPA, UVSSA, USP7
